SynGO synapse annotation of Rtn4r
Organism: Mus musculus
Type: Gene Ontology causal activity model
Rationale: Figure 1-3: Nogo receptor NgR (aka. NgR1, gene RTN4R) inhibition through a specific antibody, as well as inhibition of Nogo, affects dendritic spine development in CA3 pyramidal neurons. Confocal imaging after application showed spine density and morphology was significantly affected. This was confirmed by FRAP of eGFP-actin in spines.. Experimental description: M&M: "Hippocampal organotypic cultures were prepared from postnatal day 5 (P5) C57Bl/6 mice of either sex as previously described (Stoppini et al., 1991; Michaelsen-Preusse et al., 2014)." "The loss-of-function for the Nogo-A signaling was obtained using: (1) a monoclonal Nogo-A specific, function blocking antibody, against an 18-aa peptide in the most active region of Nogo-A (mouse IgG1, 11C7; Oertle et al., 2003; Liebscher et al., 2005; Maier et al., 2009; gift from Novartis Pharma AG, Basel, Switzerland to Martin Schwab); (2) a function-blocking antibody against the Nogo receptor NgR (goat anti-Nogo receptor affinity-purified goat IgG; R&D Systems); (3) a specific blocker for the sphingosine-1-phosphate receptor 2 (S1PR2; JTE-013; Tocris, 5 μM in DMSO); (4) a selective inhibitor of the Rho-associated protein kinase p160ROCK (Y27632 dihydrochloride, Tocris, 100 uM in H2O); (5) the specific actin stabilizing agent Jasplakinolide (Tocris, 0.2 uM in DMSO)."

Annotated activities:
1. activity of Rtn4r [confocal microscopy, fluorescence recovery after photobleaching, pharmacological assay: PMID 26748478]
   part of: regulation of postsynapse assembly (occurs in glutamatergic synapse (part of hippocampal formation)) [PMID 26748478]

Gene products: Rtn4r